Pathway: NAD(+) biosynthesis
Organism: Pyrobaculum neutrophilum (strain DSM 2338 / JCM 9278 / NBRC 100436 / V24Sta) (Thermoproteus neutrophilus)

Class: Cofactor biosynthesis

Sub-pathway: NAD(+) from nicotinamide D-ribonucleotide
Step 1 of 1: Nicotinamide-nucleotide adenylyltransferase, gene Tneu_0591, UniProt B1YCL7, EC 2.7.7.1
  beta-nicotinamide D-ribonucleotide + ATP + H(+) = diphosphate + NAD(+) [RHEA:21360]
  Location: Cytoplasm
  Evidence for the pathway: by sequence model
